Left side:
- acetoacetyl-CoA [acetoacetyl-CoA(4−)]: CHEBI:57286; formula C25H36N7O18P3S, charge -4; SMILES CC(=O)CC(=O)SCCNC(=O)CCNC(=O)[C@H](O)C(C)(C)COP(=O)([O-])OP(=O)([O-])OC[C@H]1O[C@@H](n2cnc3c(N)ncnc32)[C@H](O)[C@@H]1OP(=O)([O-])[O-]
- (S)-lactate: CHEBI:16651; formula C3H5O3, charge -1; SMILES C[C@H](O)C(=O)[O-]
Right side:
- (S)-lactoyl-CoA [(S)-lactoyl-CoA(4−)]: CHEBI:231528; formula C24H36N7O18P3S, charge -4; SMILES C[C@H](O)C(=O)SCCNC(=O)CCNC(=O)[C@H](O)C(C)(C)COP(=O)([O-])OP(=O)([O-])OC[C@H]1O[C@@H](n2cnc3c(N)ncnc32)[C@H](O)[C@@H]1OP(=O)([O-])[O-]
- acetoacetate: CHEBI:13705; formula C4H5O3, charge -1; SMILES CC(=O)CC(=O)[O-]
Reaction SMILES (left to right): CC(=O)CC(=O)SCCNC(=O)CCNC(=O)[C@H](O)C(C)(C)COP(=O)([O-])OP(=O)([O-])OC[C@H]1O[C@@H](N2C=NC3=C2N=CN=C3N)[C@H](O)[C@@H]1OP(=O)([O-])[O-].C[C@H](O)C(=O)[O-]>>C[C@H](O)C(=O)SCCNC(=O)CCNC(=O)[C@H](O)C(C)(C)COP(=O)([O-])OP(=O)([O-])OC[C@H]1O[C@@H](N2C=NC3=C2N=CN=C3N)[C@H](O)[C@@H]1OP(=O)([O-])[O-].CC(=O)CC(=O)[O-]
Status: approved, chemically balanced.

Enzymes curated in Swiss-Prot (2 proteins, 2 organisms):
- Escherichia coli (strain K12): ydiF, Acetate CoA-transferase YdiF (P37766; physiological direction left-to-right; experimental; PMID:36333310)
- Escherichia coli O157:H7: ydiF, Acetate CoA-transferase YdiF (Q8X5X6; physiological direction left-to-right; by similarity)

Literature: PMID:36333310

These participants make up RHEA:86711: acetoacetyl-CoA + (S)-lactate = (S)-lactoyl-CoA + acetoacetate
Cross-references: EcoCyc RXN-25375; MetaCyc RXN-25375
